# myCAF signaling in PDAC
Organism: Homo sapiens
SIGNOR pathway: SIGNOR-IA

Causal relations, from stimulus to outcome:
SMAD3 (SMAD family member 3) is a component of SMAD3/SMAD4 (complex) [nuclear factor].
  Evidence (PMID 9843571; Homo sapiens): TGF-beta treatment initiates a kinase cascade that results in the phosphorylation of Smad3, followed by its heteromerization with Smad4 and subsequent translocation into the nucleus.

SMAD2 (SMAD family member 2) is a component of SMAD2/SMAD4 (complex) [nuclear factor]; regulator modified by phosphorylation:Ser465;Ser467.
  Evidence (PMID 11274206; Homo sapiens): the receptor-regulated Smad, such as Smad2, forms a heterocomplex with the co-mediator Smad, Smad4

TGFB1 (Transforming growth factor beta-1 proprotein) [extracellular] increases the expression of COL1A1 [extracellular] by transcriptional regulation.
  Evidence (PMID 35816922; Homo sapiens, pancreas): COL1A1 expression is regulated by upstream genes and the binding of regulatory elements at multiple binding sites upstream of its promoter. During cancer progression, CAFs reorganize and cross-link COL1A1, which accumulates and stiffens in the tumor stroma [12], [18]. This process may involve fibrogenic factors, especially transforming growth factor-beta (TGF-β1). Indeed, a TGF-β1 response sequence was identified 174 nucleotides upstream of the COL1A1 transcription start site, and was shown to up-regulate COL1A1 promoter activity

TGFB1 [extracellular] increases the expression of COL1A2 [extracellular] by transcriptional regulation (indirect).
  Evidence (PMID 8182090; Homo sapiens): Tgf-beta stimulates transcription of the human alpha 2(i) collagen gene (col1a2) promoter by increasing the affinity of an sp1-containing protein complex for its cognate dna-binding site

TGFB1 [extracellular] up-regulates Activated PSC (phenotype) [extracellular].
  Evidence (PMID 38540204; Homo sapiens, pancreas): Resident fibroblasts, especially PSC, have the ability to transdifferentiate from a "quiescent" retinoid/lipid storing phenotype in the normal pancreas to an "activated" α-smooth muscle-actin-producing myofibroblastic phenotype through tumor-derived stimuli such as cytokines (interleukin(IL)-1, IL-6, and IL-8 and tumor necrosis factor (TNF)-α), growth factors (platelet-derived growth factor (PDGF) and tumor growth factor (TGF)-β), and reactive oxygen species [33]. Activated PSCs can, in turn, produce autocrine factors such as PDGF, TGF-β, and cytokines, which may contribute to a looping mechanism promoting a desmoplastic reaction

TGFB1 [extracellular] increases the expression of ACTA2 by transcriptional regulation.
  Evidence (PMID 20846954; Homo sapiens, lung fibroblast; Regulation): We used diploid human lung fibroblasts (WI38 cells) induced by TGFβ to differentiate into myofibroblast-like cells. In order to characterize this system, we first studied the expression of the myofibroblast marker genes ACTA2 (coding for smooth muscle α-actin; SMA), COL4A1 (encoding collagen type IV α1) and SM22A (coding for smooth muscle protein 22-α). As shown in Figure 1A and B, TGFβ induced the expression all three genes.
  Evidence (PMID 11988769; Homo sapiens, fibroblast): A TGF-β1 response element that has a sequence different to that known for Smad binding has been identified in the α- SM actin promoter and seems to be essential for expression of α-SM actin in both SM cells 72 and myofibroblasts73 . How TGF-β1 activates expression of α-SM actin through this TGF-β1 control element is, as yet, unknown

TGFB1 [extracellular] up-regulates the activity of TGFBR1 [receptor] by binding.
  Evidence (PMID 22703233; Homo sapiens): TGFbeta signals are transmitted via a cell surface receptor complex consisting of the TGFbeta type I receptor (TbetaRI) and TGFbeta type II receptor (TbetaRII). To initiate signal transduction, TGFbeta binds to TbetaRII, which in turn recruits TbetaRI, leading to the formation of a tetrameric receptor complex.

TGFB1 [extracellular] up-regulates the activity of TGFBR2 [receptor] by binding.
  Evidence (PMID 1310899; Chlorocebus aethiops, COS cell): A cdna encoding the tgf-beta type ii receptor protein has been isolated by an expression cloning strategy. The cloned cdna, when transfected into cos cells, leads to overexpression of an approximately 80 kd protein that specifically binds radioiodinated tgf-beta 1. Excess tgf-beta 1 competes for binding of radioiodinated tgf-beta 1 in a dose-dependent manner and is more effective than tgf-beta 2.

COL1A1 (Collagen alpha-1(I) chain) [extracellular] up-regulates ECM_synthesis (phenotype) [extracellular] (indirect).
  Evidence (PMID 21949456; Homo sapiens): Collagen is the major structural protein in skeletal muscle ECM;...Several studies suggest that perimysial collagen is predominantly type I

COL1A2 (Collagen alpha-2(I) chain) [extracellular] up-regulates ECM_synthesis (phenotype) [extracellular] (indirect).
  Evidence (PMID 11007770; Homo sapiens): The present study was designed to further characterize tgfbeta up-regulation of col1a2 and more generally, to increase our understanding of the tgfbeta signaling pathway that controls ecm accumulation.

CCN2 (CCN family member 2) [extracellular] up-regulates ECM_synthesis (phenotype) [extracellular] (indirect).
  Evidence (PMID 33358571; Homo sapiens): As a matricellular protein, connective tissue growth factor (CTGF) functions beyond its classical role in extracellular matrix (ECM) remolding. Increasing evidence emphasizes the notion that CTGF is pivotal in cancer initiation and progression.

CCN2 [extracellular] up-regulates the activity of A5/b1 integrin (complex) [receptor] by binding.
  Evidence (PMID 32928643; Homo sapiens): CTGF is highly expressed in PDAC tissues, especially in tumor stroma (as shown by immunohistochemistry, CTGF: brown stain). The tumor cell-secreted CTGF promotes pancreatic stellate cell (PSC) proliferation, adhesion, and migration via integrin α5β1, leading to extracellular matrix (ECM) deposition.Pancreatic cancer cells secrete high levels of CTGF that binds to integrin α5β1, promoting PSC proliferation, adhesion, and migration

TGFB2 (Transforming growth factor beta-2 proprotein) [extracellular] up-regulates Activated PSC (phenotype) [extracellular].
  Evidence (PMID 38540204; Homo sapiens, pancreas): Resident fibroblasts, especially PSC, have the ability to transdifferentiate from a "quiescent" retinoid/lipid storing phenotype in the normal pancreas to an "activated" α-smooth muscle-actin-producing myofibroblastic phenotype through tumor-derived stimuli such as cytokines (interleukin(IL)-1, IL-6, and IL-8 and tumor necrosis factor (TNF)-α), growth factors (platelet-derived growth factor (PDGF) and tumor growth factor (TGF)-β), and reactive oxygen species [33]. Activated PSCs can, in turn, produce autocrine factors such as PDGF, TGF-β, and cytokines, which may contribute to a looping mechanism promoting a desmoplastic reaction

TGFB2 [extracellular] up-regulates TGFBR1 [receptor] by binding.
  Evidence (PMID 22326956; Homo sapiens): Tgf-? Signaling mediates a wide range of biological activities in development and disease. Tgf-? Ligands signal through heterodimeric type i and type ii receptors (tgf-? Receptor type i [t?RI, also known as alk5 and tgfbr1] and t?RII) that are members of the serine/threonine kinase family.

TGFB2 [extracellular] up-regulates TGFBR2 [receptor] by binding.
  Evidence (PMID 11157754; Homo sapiens): We show that tbetarii-b, an alternatively spliced variant of the tgf-beta type ii receptor, is a tgf-beta2 binding receptor, which mediates signalling via the smad pathway in the absence of any tgf-beta type iii receptor

Activated PSC (phenotype) [extracellular] up-regulates the quantity of TGFB1 [extracellular].
  Evidence (PMID 38540204; Homo sapiens, pancreas): Resident fibroblasts, especially PSC, have the ability to transdifferentiate from a "quiescent" retinoid/lipid storing phenotype in the normal pancreas to an "activated" α-smooth muscle-actin-producing myofibroblastic phenotype through tumor-derived stimuli such as cytokines (interleukin(IL)-1, IL-6, and IL-8 and tumor necrosis factor (TNF)-α), growth factors (platelet-derived growth factor (PDGF) and tumor growth factor (TGF)-β), and reactive oxygen species [33]. Activated PSCs can, in turn, produce autocrine factors such as PDGF, TGF-β, and cytokines, which may contribute to a looping mechanism promoting a desmoplastic reaction

Activated PSC (phenotype) [extracellular] up-regulates the quantity of TGFB2 [extracellular].
  Evidence (PMID 38540204; Homo sapiens, pancreas): Resident fibroblasts, especially PSC, have the ability to transdifferentiate from a "quiescent" retinoid/lipid storing phenotype in the normal pancreas to an "activated" α-smooth muscle-actin-producing myofibroblastic phenotype through tumor-derived stimuli such as cytokines (interleukin(IL)-1, IL-6, and IL-8 and tumor necrosis factor (TNF)-α), growth factors (platelet-derived growth factor (PDGF) and tumor growth factor (TGF)-β), and reactive oxygen species [33]. Activated PSCs can, in turn, produce autocrine factors such as PDGF, TGF-β, and cytokines, which may contribute to a looping mechanism promoting a desmoplastic reaction

TGFBR1 (TGF-beta receptor type-1) [receptor] up-regulates the activity of SMAD2 by phosphorylation at Ser465 (SPSVRCSsMS), Ser467 (SVRCSSMs).
  Evidence (PMID 9346908; Chlorocebus aethiops, COS-1 cell): Recently, it was demonstrated that Smad2 interacts transiently with and is a direct substrate of the transforming growth factor-_ (TGF-_) type I receptor, T_RI. Phosphorylation sites on smad2 were localized to a carboxyl-terminal fragment containing three serine residues at positions 464, 465, and 467. In this report, we show that T_RI specifically phosphorylates Smad2 on serines 465 and 467.These results indicate that receptor-dependent phosphorylation of Smad2 on serines 465 and 467 is required in mammalian cells to permit association with Smad4 and to propagate TGF-_ signals.
  Evidence (PMID 9346908; Chlorocebus aethiops): Recently, it was demonstrated that Smad2 interacts transiently with and is a direct substrate of the transforming growth factor-beta (TGF-beta) type I receptor, TbetaRI. Phosphorylation sites on Smad2 were localized to a carboxyl-terminal fragment containing three serine residues at positions 464, 465, and 467. These results indicate that receptor-dependent phosphorylation of Smad2 on serines 465 and 467 is required in mammalian cells to permit association with Smad4 and to propagate TGF-_ signals.

TGFBR1 [receptor] up-regulates the activity of SMAD3 by phosphorylation at Ser425 (SIRCSSVs), Ser423 (SPSIRCSsVS).
  Evidence (PMID 19458083; Mus musculus, Mv1Lu cell, C2C12 cell): A major event leading to Smad3 activation is the TGF-beta-induced, TbetaRI-mediated phosphorylation at two C-terminal serine residues, Ser-423 and Ser-425, which triggers dissociation of Smad3 from its receptors to form a complex with Smad4 and accumulate in the nucleus
  Evidence (PMID 19458083; Mus musculus, Mv1Lu cell, C2C12 cell): A major event leading to smad3 activation is the tgf-beta-induced, tbetari-mediated phosphorylation at two c-terminal serine residues, ser-423 and ser-425, which triggers dissociation of smad3 from its receptors to form a complex with smad4 and accumulate in the nucleus

TGFBR1 [receptor] up-regulates the activity of ZFYVE9 by binding.
  Evidence (PMID 9865696; Homo sapiens): Sara functions to recruit smad2 to the tgfbeta receptor by controlling the subcellular localization of smad2 and by interacting with the tgfbeta receptor complex

TGFBR2 (TGF-beta receptor type-2) [receptor] up-regulates the activity of TGFBR1 [receptor] by phosphorylation at Ser172 (SLDRPFIsEGTTLKD).
  Evidence (PMID 8576253; Homo sapiens): Recent studies have revealed that upon TGF-beta binding several serine and threonine residues in the GS domain of TGF-beta type I receptor (T beta R-I) are phosphorylated by TGF-beta type II receptor (T beta R-II) and that the phosphorylation of GS domain is essential for TGF-beta signalingThese observations indicate that serine 172 and threonine 176 of T beta R-I are dispensable for extracellular matrix protein production but essential to the growth inhibition by TGF-beta

TGFBR2 [receptor] up-regulates the activity of ZFYVE9 by binding.
  Evidence (PMID 9865696; Homo sapiens): Sara functions to recruit smad2 to the tgfbeta receptor by controlling the subcellular localization of smad2 and by interacting with the tgfbeta receptor complex

A5/b1 integrin (complex: ITGB1, ITGA5) [receptor] up-regulates Activated PSC (phenotype) [extracellular].
  Evidence (PMID 32928643; Homo sapiens): CTGF is highly expressed in PDAC tissues, especially in tumor stroma (as shown by immunohistochemistry, CTGF: brown stain). The tumor cell-secreted CTGF promotes pancreatic stellate cell (PSC) proliferation, adhesion, and migration via integrin α5β1, leading to extracellular matrix (ECM) deposition.Pancreatic cancer cells secrete high levels of CTGF that binds to integrin α5β1, promoting PSC proliferation, adhesion, and migration

ACTA2 (Actin, aortic smooth muscle) up-regulates ECM_synthesis (phenotype) [extracellular] (indirect).
  Evidence (PMID 11988769; Homo sapiens): It has subsequently been shown that most myofibroblasts express α-SM actin (the actin isoform typically found in vascular SM cells)13,14 and that the expression of α-SM actin and collagen type I in these cells is coordinately regulated by transforming growth factor β1 (TGF-β1)15. All these observations indicate that the myofibroblast has a role in the synthesis of ECM and in force generation, which results in ECM reorganization and wound contraction

ZFYVE9 (Zinc finger FYVE domain-containing protein 9) up-regulates the activity of SMAD3 by relocalization.
  Evidence (PMID 9865696; Homo sapiens): We now identify SARA (for Smad anchor for receptor activation), a FYVE domain protein that interacts directly with Smad2 and Smad3. SARA functions to recruit Smad2 to the TGFbeta receptor by controlling the subcellular localization of Smad2 and by interacting with the TGFbeta receptor complex.

ZFYVE9 up-regulates the activity of SMAD2 by relocalization.
  Evidence (PMID 20515759; Homo sapiens): Smad anchor for receptor activation (SARA) is known as Smad cofactor that interacts directly with Smad2/3 and functions to recruit Smad2/3 to the TGF-beta receptor.

SMAD2/SMAD4 (complex: SMAD4, SMAD2) [nuclear factor] up-regulates Fibrosis (phenotype) (indirect).
  Evidence (PMID 30017632; Homo sapiens): Smad4 interacted withSmad2/3 and participated in the transcription of downstream pro-fi-brotic target genes

SMAD3/SMAD4 (complex: SMAD3, SMAD4) [nuclear factor] up-regulates Fibrosis (phenotype) (indirect).
  Evidence (PMID 30017632; Homo sapiens): Smad4 interacted withSmad2/3 and participated in the transcription of downstream pro-fi-brotic target genes

SMAD3/SMAD4 (complex) [nuclear factor] up-regulates the activity of YAP1 [nuclear factor] by binding.
  Evidence (PMID 33358571; Homo sapiens): The multifunctional cytokine TGF-β has been identified as a potent inducer of CTGF expression, activating CTGF transcription through the canonical Smad signaling pathway. It is worth noting that TGF-β synergizes with Hippo–Yes-associated protein (YAP) signaling, a key regulator of tumorigenesis, to induce the expression of CTGF by the formation of a YAP-TEAD4-Smad3-p300 complex on the CTGF promoter

YAP1 (Transcriptional coactivator YAP1) [nuclear factor] up-regulates the activity of TEAD4 [nuclear factor] by binding.
  Evidence (PMID 33358571; Homo sapiens): The multifunctional cytokine TGF-β has been identified as a potent inducer of CTGF expression, activating CTGF transcription through the canonical Smad signaling pathway. It is worth noting that TGF-β synergizes with Hippo–Yes-associated protein (YAP) signaling, a key regulator of tumorigenesis, to induce the expression of CTGF by the formation of a YAP-TEAD4-Smad3-p300 complex on the CTGF promoter

TEAD4 (Transcriptional enhancer factor TEF-3) [nuclear factor] increases the expression of CCN2 [extracellular] by transcriptional regulation.
  Evidence (PMID 33358571; Homo sapiens): The multifunctional cytokine TGF-β has been identified as a potent inducer of CTGF expression, activating CTGF transcription through the canonical Smad signaling pathway. It is worth noting that TGF-β synergizes with Hippo–Yes-associated protein (YAP) signaling, a key regulator of tumorigenesis, to induce the expression of CTGF by the formation of a YAP-TEAD4-Smad3-p300 complex on the CTGF promoter

Genes: ACTA2, CCN2, COL1A1, COL1A2, ITGA5, ITGB1, SMAD2, SMAD3, SMAD4, TEAD4, TGFB1, TGFB2, TGFBR1, TGFBR2, YAP1, ZFYVE9